# Acrinathrin
KEGG compound C18408

[Properties]
  Formula: C26H21F6NO5
  Exact mass: 541.1324
  Mol weight: 541.44

[Classification]
  Pesticides > Pesticides > Insecticides > Pyrethroid insecticides

[Cross-references]
  CAS: 101007-06-1
  PubChem: 124489082
  ChEBI: 39091
